H3C15
Organism: Homo sapiens

Complexes listed under this subunit:
H3C15, ASF1A [PDB; PDB:2iij]
H3C15, UHRF1 [PDB; PDB:3db3]
H3C15, SIRT5 [PDB; PDB:6ace]
H3C15, HASPIN [PDB; PDB:4ouc]
H3C15 x2, DNMT3B x2 [PDB; PDB:5ciu]
H3C15 x4, MPHOSPH8 x4 [PDB; PDB:3r93]
BRPF1 x4, H3C15 x4 [PDB; PDB:2x4w, PDB:2x4x, PDB:2x4y]
H3C15 x2, SPIN1 x2 [PDB; PDB:7bu9, PDB:4mzf, PDB:4mzg, PDB:7bqz, PDB:4mzh]